Organism: Escherichia coli
Category: Metabolite Pathway / Metabolic

## Description
The pathway of methylphosphonate degradation starts with methylphosphonate being degrade by an ATP driven methylphosphonate degradation complex resulting in a alpha-D-ribose-1-methylphosphonate-5-triphosphate. This compound in turn is degraded by a water driven RPnTP hydrolase resulting in the release of a hydrogen ion, a pyrophosphate and a alpha-Dribose-1-methylphosphonate 5-phosphate. The latter compound is then involved with a carbon-phosphorous lyase resulting in the release of a methane and a 5-phospho-alpha-D-ribose 1,2-cyclic phosphate. This compound in turn gets degraded by a water driven 5-phospho-alpha-D-ribosyl 1,2-cyclic phosphate phosphodiesterase resulting in the release of a hydrogen ion and a alpha-D-ribose 1,5-biphosphate.

## Reactions and transport
1. Methylphosphonate + Adenosine triphosphate => α-D-Ribose 1-methylphosphonate 5-triphosphate + Adenine; enzyme: methylphosphonate degradation complex (phnH, phnL, phnG, phnI); EC 2.7.8.37
2. α-D-Ribose 1-methylphosphonate 5-triphosphate + Water => α-D-Ribose 1-methylphosphonate 5-phosphate + Hydrogen Ion + Pyrophosphate; enzyme: RPnTP hydrolase (phnM); EC 3.6.1.63
3. α-D-Ribose 1-methylphosphonate 5-phosphate => α-D-Ribose 1,2-cyclic phosphate 5-phosphate + Methane; enzyme: carbon-phosphorous lyase (phnJ); EC 4.7.1.1
4. Water + α-D-Ribose 1,2-cyclic phosphate 5-phosphate => Hydrogen Ion + Ribose 1,5-bisphosphate; enzyme: 5-phospho-α-D-ribosyl 1,2-cyclic phosphate phosphodiesterase (phnP); EC 3.1.4.55

## Proteins
PhnL subunit of methylphosphonate degradation complex (phnL, P16679); 5-phospho-α-D-ribosyl 1,2-cyclic phosphate phosphodiesterase (phnP, P16692); carbon-phosphorous lyase (phnJ, P16688); PhnG subunit of methylphosphonate degradation complex (phnG, P16685); PhnH subunit of methylphosphonate degradation complex (phnH, P16686); RPnTP hydrolase (phnM, P16689); PhnI subunit of methylphosphonate degradation complex (phnI, P16687)

## Metabolites
Adenine; Adenosine triphosphate; Hydrogen Ion; Methane; Methylphosphonate; Pyrophosphate; Ribose 1,5-bisphosphate; Water; α-D-Ribose 1,2-cyclic phosphate 5-phosphate; α-D-Ribose 1-methylphosphonate 5-phosphate; α-D-Ribose 1-methylphosphonate 5-triphosphate

## References
PMID 16245012, PMID 22089136, PMID 1840580, PMID 19366688, PMID 2155195, PMID 7765831, PMID 2155230, PMID 7610040, PMID 21341651

Pathway: Methylphosphonate Degradation I (SMP0002077, PW002065)